Category: other gpcrs orphan other gpcr orphans
Organism: Homo sapiens
Source: GPCRdb, functional category of intercellular communication
Parent category: receptor

Members (6):
- GPR107, GPR137, GPR143, GPR157, TMEM116, TPRA1